Phytoestrogens-induced NO release from endothelial cells
Vascular Effects of Phytoestrogens and Alternative Menopausal Hormone Therapy in Cardiovascular Disease. Vahide B. Gencel, et al. Mini Rev Med Chem. ;12(2):149-174. PMC3288319, Figure 3

Phytoestrogens-induced NO release from endothelial cells. Like estradiol, phytoestrogens bind to ER on EC and increase the formation of inositol 1,4,5-trisphosphate (IP3), which stimulates Ca2+ release from the endoplasmic reticulum. Ca2+ forms a complex with calmodulin (CAM), which in turn binds to and causes initial activation of eNOS, its dissociation from caveolin-1, and translocation to intracellular sites. Phytoestrogens may also activate phosphatidylinositol 3-kinase (PI3-K), leading to transformation of phosphatidylinositol-4,5-bisphosphate (PIP2) into phosphatidylinositol 3,4,5-trisphosphate (PIP3), which activates Akt. ER-mediated activation of Akt or MAPK pathway causes phosphorylation of cytosolic eNOS and its second translocation back to the cell membrane where it undergoes myristoylation and palmitoylation, a process required for its full activation. Activated eNOS promotes the transformation of L-arginine to L-citrulline and the production of NO, which is released by EC and causes VSM relaxation.
